Escherichia_coli_MG1655_HMOs (BioModels MODEL2405300001): Galactose metabolism
Organism: Escherichia coli
11 reactions and 20 genes.
The model assigns no subsystems; reactions are grouped by the KEGG pathway of their KEGG reaction, so a group may be only a fragment of its pathway.

1. N Acetyl D Galactosamine 6 phosphate isomerase (GALAM6PISO), EC 5.3.1.-
   D Galactosamine 6 phosphate C6H14NO8P + H2O => Ammonium + D-Tagatose 6-phosphate  (cytosol)
   Genes: NP_417610.1

2. Galactitol-1-phosphate dehydrogenase (GLTPD), EC 1.1.1.251
   Galactitol 1-phosphate + NAD+ <=> H+ + NADH + D-Tagatose 6-phosphate  (cytosol)
   Genes: NP_416097.1 or NP_416290.1 or NP_416594.1

3. Phosphofructokinase (PFK_2), EC 2.7.1.11, 2.7.1.144, 2.7.1.56
   ATP + D-Tagatose 6-phosphate => ADP + H+ + D-Tagatose 1,6-biphosphate  (cytosol)
   Genes: NP_416237.3 or NP_418351.1

4. Tagatose-bisphosphate aldolase (TGBPA), EC 4.1.2.40
   D-Tagatose 1,6-biphosphate <=> Dihydroxyacetone phosphate + Glyceraldehyde 3-phosphate  (cytosol)
   Genes: (NP_416598.1 and NP_416599.2) or (NP_417601.1 and NP_417606.1)

5. 2-dehydro-3-deoxy-6-phosphogalactonate aldolase (DDPGALA), EC 4.1.2.21, 4.1.2.55
   2-Dehydro-3-deoxy-D-galactonate 6-phosphate <=> Glyceraldehyde 3-phosphate + Pyruvate  (cytosol)
   Genes: YP_026238.1

6. Galactonate dehydratase (GALCTND), EC 4.2.1.140, 4.2.1.6
   D-Galactonate => 2-Dehydro-3-deoxy-D-galactonate + H2O  (cytosol)
   Genes: YP_026237.1

7. 2-dehydro-3-deoxygalactonokinase (DDGALK), EC 2.7.1.178, 2.7.1.58
   2-Dehydro-3-deoxy-D-galactonate + ATP => 2-Dehydro-3-deoxy-D-galactonate 6-phosphate + ADP + H+  (cytosol)
   Genes: NP_418148.1

8. Galactokinase (GALKr), EC 2.7.1.6
   ATP + D-Galactose <=> ADP + Alpha-D-Galactose 1-phosphate + H+  (cytosol)
   Genes: NP_415278.1 or NP_416549.1

9. UDPglucose--hexose-1-phosphate uridylyltransferase (UGLT), EC 2.7.7.12
   Alpha-D-Galactose 1-phosphate + UDPglucose <=> D-Glucose 1-phosphate + UDPgalactose  (cytosol)
   Genes: NP_415279.1

10. UTP-glucose-1-phosphate uridylyltransferase (irreversible) (GALUi), EC 2.7.7.64, 2.7.7.9
   D-Glucose 1-phosphate + H+ + UTP => Diphosphate + UDPglucose  (cytosol)
   Genes: NP_415752.1 or (NP_415752.1 and NP_416546.1)

11. UDPglucose 4-epimerase (UDPG4E), EC 5.1.3.2
   UDPglucose <=> UDPgalactose  (cytosol)
   Genes: NP_415280.3 or NP_416807.1

Genes: NP_418148.1, YP_026238.1, NP_417610.1, YP_026237.1, NP_415278.1, NP_416549.1, NP_415752.1, NP_416546.1, NP_416097.1, NP_416290.1, NP_416594.1, NP_416237.3, NP_418351.1, NP_416598.1, NP_416599.2, NP_417601.1, NP_417606.1, NP_415280.3, NP_416807.1, NP_415279.1